N-Feruloyltyramine
KEGG compound C02717
Also called: trans-N-Feruloyltyramine

Properties:
- Formula: C18H19NO4
- Exact mass: 313.1314
- Mol weight: 313.35

Reactions:
- Feruloyl-CoA + Tyramine <=> CoA + N-Feruloyltyramine (R02385, EC 2.3.1.110)

Cross-references:
- CAS: 66648-43-9
- PubChem: 5680
- ChEBI: 17818
- KNApSAcK: C00000660 C00025334 C00035142
- J-GLOBAL: J326.122K
